S-sulphocysteine
Danio rerio, Comparative Toxicogenomics Database, MeSH C011119

Effects on cell and tissue processes:
- [[Polyvinyl Chloride results in increased abundance of Microplastics] which affects metabolic process] which results in decreased abundance of S-sulphocysteine, in Intestines (PMID 39288879)
